EC 2.4.1.138: mannotetraose 2-alpha-N-acetylglucosaminyltransferase

Reaction catalysed:
- alpha-D-Man-(1->3)-alpha-D-Man-(1->2)-alpha-D-Man-(1->2)-D-Man + UDP-N-acetyl-alpha-D-glucosamine = alpha-D-Man-(1->3)-[alpha-D-GlcNAc-(1->2)]-alpha-D-Man-(1->2)-alpha-D-Man-(1->2)-D-Man + UDP + H(+)
Other names: alpha-N-acetylglucosaminyltransferase
Class: Transferases (EC 2.-.-.-) > Glycosyltransferases (EC 2.4.-.-) > Hexosyltransferases (EC 2.4.1.-)
Rhea reactions: alpha-D-Man-(1->3)-alpha-D-Man-(1->2)-alpha-D-Man-(1->2)-D-Man + UDP-N-acetyl-alpha-D-glucosamine = alpha-D-Man-(1->3)-[alpha-D-GlcNAc-(1->2)]-alpha-D-Man-(1->2)-alpha-D-Man-(1->2)-D-Man + UDP + H(+) (RHEA:13705)
